Olfr231 (MGI:MGI:3030065)
Organism: Mus musculus
Type: Gene Ontology causal activity model

Annotated activities:
- Or6k6 acts causally upstream of or within sensory perception of smell [sequence alignment: PMID 14611657]
- Or6k6 acts causally upstream of or within G protein-coupled receptor signaling pathway [sequence alignment: PMID 14611657]
- Or6k6 has olfactory receptor activity [sequence alignment: PMID 14611657]
Other statements:
- Or6k6 (located in membrane) [sequence alignment: PMID 14611657]